Ribosomal RNA small subunit methyltransferase C (rsmC, b4371, UniProt P39406); also called 16S rRNA m2G1207 methyltransferase, rRNA (guanine-N(2)-)-methyltransferase rsmC

Organism: Escherichia coli K-12 MG1655
EC: 2.1.1.172
Location: Cytoplasm (Potential)
General function: Involved in nucleic acid binding
Specific function: Specifically methylates the guanosine in position 1207 of 16S rRNA in the 30S particle

Reactions
S-Adenosylmethionine + rRNA <=> S-Adenosylhomocysteine + rRNA containing N2-methylguanine

Metabolites
S-Adenosylhomocysteine; S-Adenosylmethionine

Gene Ontology
Function: binding; catalytic activity; methyltransferase activity; N-methyltransferase activity; nucleic acid binding; rRNA (guanine-N2-)-methyltransferase activity; transferase activity; transferase activity, transferring one-carbon groups
Process: cellular macromolecule metabolic process; cellular metabolic process; macromolecule metabolic process; metabolic process; methylation; ncRNA metabolic process; one-carbon metabolic process; RNA metabolic process; rRNA metabolic process; rRNA processing

References
PMID 9278503, PMID 7610040, PMID 16738553, PMID 17576679, PMID 9873033